Peptidoglycan assembly pathway
Uncovering the activities, biological roles, and regulation of bacterial cell wall hydrolases and tailoring enzymes. Truc Do, et al. J Biol Chem. 2020 Mar 6;295(10):3347-3361. PMC7062177, F1

Overview of peptidoglycan assembly pathway. A, Gram-negative bacteria have an inner (IM) and outer (OM) cell membrane; a thin layer of peptidoglycan is sandwiched between the cell membranes. Gram-positive bacteria only have an inner cell membrane that is surrounded by a thick layer of peptidoglycan. B, Lipid II, the undecaprenyl pyrophosphate lipid-linked precursor for peptidoglycan synthesis, is assembled on the inner leaflet of the inner cell membrane. Once fully assembled, Lipid II is flipped to the outer leaflet of the inner cell membrane by a flippase. Peptidoglycan GTs polymerize Lipid II into glycan strands, which are cross-linked by transpeptidases (TP) into the existing matrix. There are two families of glycosyltransferases: the GT module of aPBPs and SEDS proteins. Class A PBPs are bifunctional, meaning they have polymerization and cross-linking activities. SEDS proteins cooperate with a partner bPBP, which only has transpeptidase activity. C, the active-site serine of PBP transpeptidases attacks the terminal d-Ala–d-Ala amide bond in a stem peptide (donor), forming an acyl-enzyme covalent intermediate and kicking out the terminal d-Ala. Resolution of the covalent intermediate occurs upon reaction with a nucleophilic amine from an incoming stem peptide (acceptor), producing a new peptide bond that links two glycan strands.
